Reactions of EC class 3.13.1 outside named pathways (BKMS-react)

1. carbon disulfide + 2 H2O = CO2 + 2 hydrogen sulfide
   enzyme: carbon disulfide hydrolase (EC 3.13.1.5)
   note: natural substrates
   ids: MetaCyc RXN-14638; SABIO-RK 14361; BRENDA BR50719
2. S-inosyl-L-homocysteine + H2O = inosine + L-homocysteine
   enzyme: S-inosyl-L-homocysteine hydrolase (EC 3.13.1.9)
   note: natural substrates
   ids: MetaCyc RXN-20698; SABIO-RK 14986; BRENDA BR53052
3. L-homocysteine-thiolactone + H2O = L-homocysteine
   enzyme:  (EC 3.13.1)
   note: natural substrates
   ids: MetaCyc RXN-21218; SABIO-RK 12769; BRENDA BS417985
4. [Sulfur-carrier protein]-Gly-NH-CH2-C(O)-S-L-cysteine <=> [Sulfur-carrier protein]-Gly-Gly-L-Cys
   enzyme: [CysO sulfur-carrier protein]-S-L-cysteine hydrolase (EC 3.13.1.6)
   note: natural substrates, protein
   ids: 
5. [Sulfur-carrier protein]-Gly-Gly-L-Cys + H2O <=> L-Cysteine + Sulfur-carrier protein
   enzyme: [CysO sulfur-carrier protein]-S-L-cysteine hydrolase (EC 3.13.1.6)
   note: natural substrates, protein
   ids: 
6. thiocyanate + H2O = cyanate + hydrogen sulfide
   enzyme:  (EC 3.13.1)
   note: natural substrates
   ids: MetaCyc R521-RXN
7. 2-sulfanyl-3,4-dihydropyrimidin-4-one + H2O = uracil + hydrogen sulfide
   enzyme:  (EC 3.13.1.M4)
   note: natural substrates
   ids: MetaCyc RXN-19526
8. [CysO sulfur-carrier protein]-Gly-NH-CH2-C(O)-S-L-cysteine + H2O = [CysO sulfur-carrier protein]-Gly-NH-CH2-COOH + L-cysteine
   enzyme: [CysO sulfur-carrier protein]-S-L-cysteine hydrolase (EC 3.13.1.6)
   note: natural substrates
   ids: BRENDA BR52191